A pathway curated in 553 organisms.

Members:
- tRNA (guanine-N(7)-)-methyltransferase (EC 2.1.1.33), 544 proteins: guanosine(46) in tRNA + S-adenosyl-L-methionine = N(7)-methylguanosine(46) in tRNA + S-adenosyl-L-homocysteine
- tRNA (guanine-N(7)-)-methyltransferase non-catalytic subunit TRM82, 18 proteins
- tRNA (guanine-N(7)-)-methyltransferase non-catalytic subunit wuho, 13 proteins
- tRNA (guanine-N(7)-)-methyltransferase non-catalytic subunit trm82, 6 proteins
- tRNA (guanine-N(7)-)-methyltransferase (EC 2.1.1.33, 2.1.1.-), 5 proteins: guanosine(46) in tRNA + S-adenosyl-L-methionine = N(7)-methylguanosine(46) in tRNA + S-adenosyl-L-homocysteine; a guanosine in mRNA + S-adenosyl-L-methionine = an N(7)-methylguanosine in mRNA + S-adenosyl-L-homocysteine; a guanosine in miRNA + S-adenosyl-L-methionine = an N(7)-methylguanosine in miRNA + S-adenosyl-L-homocysteine
- tRNA (guanine-N(7)-)-methyltransferase non-catalytic subunit wdr4, 4 proteins
- tRNA (guanine-N(7)-)-methyltransferase non-catalytic subunit WDR4, 3 proteins
- tRNA (guanine-N(7)-)-methyltransferase non-catalytic subunit, 2 proteins
- tRNA (guanine-N(7)-)-methyltransferase A (EC 2.1.1.33, 2.1.1.-), 1 protein: guanosine(46) in tRNA + S-adenosyl-L-methionine = N(7)-methylguanosine(46) in tRNA + S-adenosyl-L-homocysteine; a guanosine in mRNA + S-adenosyl-L-methionine = an N(7)-methylguanosine in mRNA + S-adenosyl-L-homocysteine; a guanosine in miRNA + S-adenosyl-L-methionine = an N(7)-methylguanosine in miRNA + S-adenosyl-L-homocysteine
- tRNA (guanine-N(7)-)-methyltransferase B (EC 2.1.1.33, 2.1.1.-), 1 protein: guanosine(46) in tRNA + S-adenosyl-L-methionine = N(7)-methylguanosine(46) in tRNA + S-adenosyl-L-homocysteine; a guanosine in mRNA + S-adenosyl-L-methionine = an N(7)-methylguanosine in mRNA + S-adenosyl-L-homocysteine; a guanosine in miRNA + S-adenosyl-L-methionine = an N(7)-methylguanosine in miRNA + S-adenosyl-L-homocysteine

Pathway: N(7)-methylguanine-tRNA biosynthesis (trna modification).
